Reaction: Gibberellin A24 <-> Gibberellin A19 (SABIO-RK)
Pathways: Diterpenoid biosynthesis
KEGG Reaction: R06331